Organism: Campylobacter concisus (strain 13826)

Sub-pathway: UDP from UMP (UMPK route)
Step 1 of 1: Uridylate kinase, gene pyrH (Ccon26_14950), UniProt A7ZEY4, EC 2.7.4.22
  UMP + ATP = UDP + ADP [RHEA:24400]
  Regulation: Allosterically activated by GTP. Inhibited by UTP.
  Location: Cytoplasm
  Function: Catalyzes the reversible phosphorylation of UMP to UDP.
  Evidence for the pathway: by sequence model

Pathway: CTP biosynthesis via de novo pathway (pyrimidine metabolism) in Campylobacter concisus (strain 13826).
